MNXR197456: reaction in the MetaNetX namespace

Reaction: 2-oxopent-4-enoate + H(+) + butanoate = (2Z,4Z)-2-hydroxy-6-oxonona-2,4-dienoic acid + H2O
Mass and charge balanced.
Compounds:
- 2-oxopent-4-enoate (MNXM1364411; chebi:11641), C5H5O3, charge -1, SMILES C=CCC(=O)C(=O)[O-]
- H(+) (MNXM1; mnx:PROTON), H, charge 1, SMILES [H+]
- butanoate (MNXM458; chebi:17968), C4H7O2, charge -1, SMILES CCCC(=O)[O-]
- (2Z,4Z)-2-hydroxy-6-oxonona-2,4-dienoic acid (MNXM1368674; seedM:cpd24202), C9H11O4, charge -1, SMILES CCCC(=O)CC=CC(=O)C(=O)[O-]
- H2O (WATER; mnx:WATER), H2O, charge 0, SMILES [H]O[H]

The same reaction in each source database:
- ModelSEED rxn45696: H2O + (2Z,4Z)-2-hydroxy-6-oxonona-2,4-dienoic acid = H+ + Butyrate + (2Z)-2-hydroxypenta-2,4-dienoate
